Data on one enzyme class from the literature (BRENDA)
Reaction: (R,R)-Tartrate = D-glycerate + CO2

Reaction and mechanism:
- (R,R)-tartrate = D-glycerate + CO2 (reduction proceeds concomitantly with decarboxylation, but at a much lower rate); Pseudomonas sp. [Furuyoshi 1991b]

Natural substrates and products:
- L-tartrate -> D-glycerate + CO2 (inducible by L-tartrate); Pseudomonas sp., Pseudomonas sp. 5D1A [Furuyoshi 1989, Furuyoshi 1991a, Furuyoshi 1991b]

Substrates and products:
- enzyme resembles L-tartrate dehydrogenase/D-malate dehydrogenase from Rhodopseudomonas sphaeroides and tartrate dehydrogenase from Pseudomonas putida, substrate specificity; Pseudomonas sp., Pseudomonas sp. 5D1A [Furuyoshi 1991b]
- not: D-tartrate, DL-malate; Pseudomonas sp., Pseudomonas sp. 5D1A [Furuyoshi 1989]
- not: dihydroxyfumarate; Pseudomonas sp., Pseudomonas sp. 5D1A [Furuyoshi 1989, Furuyoshi 1991b]
- D-malate + NAD+ -> pyruvate + CO2 + NADH; Pseudomonas sp., Pseudomonas sp. 5D1A [Furuyoshi 1991b]
- L-tartrate -> D-glycerate + CO2; Pseudomonas sp., Pseudomonas sp. 5D1A [Furuyoshi 1991a]
- L-tartrate -> D-glycerate + CO2 (best substrate); Pseudomonas sp., Pseudomonas sp. 5D1A [Furuyoshi 1989, Furuyoshi 1991b]
- L-tartrate -> D-glycerate + CO2 (direct conversion, with almost 100% selectivity); Pseudomonas sp., Pseudomonas sp. 5D1A [Furuyoshi 1989]
- meso-tartrate -> D-glycerate + CO2; Pseudomonas sp. [Furuyoshi 1989, Furuyoshi 1991b]
- oxaloacetate + NAD+ -> ?; Pseudomonas sp. [Furuyoshi 1991b]

Cofactors:
- NAD+ (decarboxylation is not stoichiometrically related with NAD+, NAD+-reduction at 1.1% the rate of L-tartrate decarboxylation); Pseudomonas sp. [Furuyoshi 1991b]
- NAD+ (requirement); Pseudomonas sp. [Furuyoshi 1989, Furuyoshi 1991a, Furuyoshi 1991b]
- NADP+ (requirement, less effective than NAD+); Pseudomonas sp. [Furuyoshi 1991b]

Metals and ions:
- not activated by Co2+ or Ca2+; Pseudomonas sp. [Furuyoshi 1989]
- requirement of a divalent and a monovalent cation, not activated by Ca2+, Fe2+, Zn2+, Li+ or Na+; Pseudomonas sp. [Furuyoshi 1991b]
- Co2+ (activation); Pseudomonas sp. [Furuyoshi 1991b]
- Cu2+ (slight activation); Pseudomonas sp. [Furuyoshi 1991b]
- K+ (activation, above 40 mM); Pseudomonas sp. [Furuyoshi 1991b]
- Mg2+ (above 0.2 mM); Pseudomonas sp. [Furuyoshi 1991b]
- Mg2+ (activation); Pseudomonas sp. [Furuyoshi 1989, Furuyoshi 1991a, Furuyoshi 1991b]
- Mg2+ (optimum concentration is 0.2 mM); Pseudomonas sp. [Furuyoshi 1991a]
- Mn2+ (activation); Pseudomonas sp. [Furuyoshi 1989, Furuyoshi 1991b]
- NH4+ (slight activation); Pseudomonas sp. [Furuyoshi 1991b]
- Ni2+ (slight activation); Pseudomonas sp. [Furuyoshi 1991b]

Inhibitors (-):
- Cu2+ (strong); Pseudomonas sp. [Furuyoshi 1989]
- D-glycerate (product inhibition, 10 mM, 65% inhibition); Pseudomonas sp. [Furuyoshi 1991b]
- D-malate (10 mM, 83% inhibition); Pseudomonas sp. [Furuyoshi 1991b]
- EDTA (1 mM, at 30°C, complete inhibition, 1 mM MgCl2 or MnCl2 reactivates); Pseudomonas sp. [Furuyoshi 1989]
- EDTA (5 mM, at 30°C, complete inactivation); Pseudomonas sp. [Furuyoshi 1991b]
- Fe2+; Pseudomonas sp. [Furuyoshi 1989]
- L-Glycerate (10 mM, 63% inhibition); Pseudomonas sp. [Furuyoshi 1991b]
- L-malate (10 mM, 29% inhibition); Pseudomonas sp. [Furuyoshi 1991b]
- L-Tartrate (1 mM/ml; strong substrate inhibition); Pseudomonas sp. [Furuyoshi 1989]
- L-Tartrate (above 0.5 M; strong substrate inhibition); Pseudomonas sp. [Furuyoshi 1991a]
- meso-tartrate (10 mM, 14% inhibition); Pseudomonas sp. [Furuyoshi 1991b]
- Ni2+ (weak); Pseudomonas sp. [Furuyoshi 1989]
- succinate (10 mM, 28% inhibition); Pseudomonas sp. [Furuyoshi 1991b]
- Zn2+ (strong); Pseudomonas sp. [Furuyoshi 1989]

KM:
- 1.1 mM for NAD+ (pH 7.5, 30°C); Pseudomonas sp. [Furuyoshi 1991b]
- 7 mM for L-Tartrate (pH 7.5, 30°C); Pseudomonas sp. [Furuyoshi 1991b]

Specific activity:
- 4.8 µmol/min/mg (pH 7.5, 30°C); Pseudomonas sp. [Furuyoshi 1991b]

Subunits:
- homotetramer (4 * 40000, SDS-PAGE); Pseudomonas sp. [Furuyoshi 1991b]

Molecular weight:
- 148000 Da (HPLC gel filtration); Pseudomonas sp. [Furuyoshi 1991b]
- 40000 Da (4 * 40000, SDS-PAGE); Pseudomonas sp. [Furuyoshi 1991b]

pH optimum:
- 7-8; Pseudomonas sp. [Furuyoshi 1989, Furuyoshi 1991a, Furuyoshi 1991b]
- 7.5 (assay at); Pseudomonas sp. [Furuyoshi 1989, Furuyoshi 1991a, Furuyoshi 1991b]

pH range:
- 5.5-9 (half-maximal activity at pH 5.5 and 9); Pseudomonas sp. [Furuyoshi 1991b]

Temperature optimum:
- 30 °C (assay at); Pseudomonas sp. [Furuyoshi 1991b]
- 30 °C (optimum around and assay at); Pseudomonas sp. [Furuyoshi 1989, Furuyoshi 1991a]
- 40 °C; Pseudomonas sp. [Furuyoshi 1991b]
- 45 °C (D-glycerate formation with whole cells); Pseudomonas sp. [Furuyoshi 1991a]

pI:
- 4.9 (isoelectric focusing); Pseudomonas sp. [Furuyoshi 1991b]

pH stability:
- 6.5 (30 min at 60°C, inactivation); Pseudomonas sp. [Furuyoshi 1991b]
- 7 (30 min at 60°C, 23% loss of activity); Pseudomonas sp. [Furuyoshi 1991b]
- 7.5 (30 min at 60°C, in 20 mM Tris-HCl buffer, 0.2 mM MgCl2, 5% loss of activity); Pseudomonas sp. [Furuyoshi 1991b]
- 8 (30 min at 60°C, 13% loss of activity); Pseudomonas sp. [Furuyoshi 1991b]
- 9 (30 min at 60°C, 57% loss of activity); Pseudomonas sp. [Furuyoshi 1991b]
- 9.5 (30 min at 60°C, inactivation); Pseudomonas sp. [Furuyoshi 1991b]

Thermal stability:
- 50 °C (30 min, in 20 mM Tris-HCl buffer, pH 7.5, 0.2 mM MgCl2, stable); Pseudomonas sp. [Furuyoshi 1991b]
- 60 °C (30 min, in 20 mM Tris-HCl buffer, pH 7.5, 0.2 mM MgCl2, 5% loss of activity, inactivation at pH 6.5 and 9.5); Pseudomonas sp. [Furuyoshi 1991b]
- 65 °C (30 min, in 20 mM Tris-HCl buffer, pH 7.5, 0.2 mM MgCl2, 29% loss of activity); Pseudomonas sp. [Furuyoshi 1991b]
- 70 °C (30 min, in 20 mM Tris-HCl buffer, pH 7.5, 0.2 mM MgCl2, inactivation); Pseudomonas sp. [Furuyoshi 1991b]

Storage:
- -20°C, 50% glycerol, 3 months, stable, without glycerol, 1 month, 40% loss of activity; Pseudomonas sp. [Furuyoshi 1991b]

Purification:
- about 11fold; Pseudomonas sp. [Furuyoshi 1991b]

Application:
- synthesis (production of D-glycerate, which is a useful chiral synthon in synthetic organic chemistry); Pseudomonas sp. [Furuyoshi 1989, Furuyoshi 1991a]

Enzyme: EC 4.1.1.73: tartrate decarboxylase.
Class: Lyases > Carbon-carbon lyases > Carboxy-lyases
Synonyms: decarboxylase, tartrate, More
KEGG pathways: Butanoate metabolism
MetaCyc pathways: D-malate degradation
Protein:
- group Ve-2; Pseudomonas sp. 5D1A, Pseudomonas sp. [Furuyoshi 1989, Furuyoshi 1991a, Furuyoshi 1991b]
- soil isolate; group Ve-2; Pseudomonas sp. [Furuyoshi 1989, Furuyoshi 1991b]
Names used:
- enzyme resembles L-tartrate dehydrogenase/D-malate dehydrogenase from Rhodopseudomonas sphaeroides and tartrate dehydrogenase from Pseudomonas putida; Pseudomonas sp. [Furuyoshi 1991b]

References:
[Furuyoshi 1989] Furuyoshi, S.; Kawabata, N.; Tanaka, H.; Soda, K. Enzymic production of D-glycerate from L-tartrate (1989), Agric. Biol. Chem., 53, 2101-2105.
[Furuyoshi 1991a] Furuyoshi, S.; Nishigouri, J.; Kawabata, N.; Tanaka, H.; Soda, K. D-Glycerate production from L-tartrate by cells of Pseudomonas sp. with high content of L-tartrate decarboxylase (1991), Agric. Biol. Chem., 55, 1515-1519.
[Furuyoshi 1991b] Furuyoshi, S.; Nawa, Y.; Kawabata, N.; Tanaka, H.; Soda, K. Purification and characterization of a new NAD(+)-dependent enzyme, L-tartrate decarboxylase, from Pseudomonas sp. group Ve-2 (1991), J. Biochem., 110, 520-525.